ahr2 (ZFIN:ZDB-GENE-990714-16)
Organism: Danio rerio
Type: Gene Ontology causal activity model

Annotated activities:
- ahr2 has DNA-binding transcription factor activity, RNA polymerase II-specific [direct assay: PMID 16042621]
- ahr2 has ligand-modulated transcription factor activity [direct assay: PMID 16042621, PMID 23286227]
- ahr2 acts causally upstream of or within response to toxic substance [mutant phenotype: PMID 16936225, PMID 29494622]
- ahr2 acts causally upstream of or within regulation of transcription by RNA polymerase II [mutant phenotype: PMID 19494032]
- ahr2 acts causally upstream of or within cranial skeletal system development [mutant phenotype: PMID 29494622]
- ahr2 acts causally upstream of or within fin development [mutant phenotype: PMID 29494622]
- ahr2 acts causally upstream of or within positive regulation of DNA-templated transcription [physical interaction: PMID 16306231]
- ahr2 acts causally upstream of or within positive regulation of transcription by RNA polymerase II [direct assay: PMID 16122694]
- ahr2 acts causally upstream of or within cellular response to xenobiotic stimulus [direct assay, mutant phenotype: PMID 16122694, PMID 16687390, PMID 18618001]
- ahr2 acts causally upstream of or within cellular process involved in reproduction in multicellular organism [mutant phenotype: PMID 29494622]
- ahr2 acts causally upstream of or within response to xenobiotic stimulus [direct assay, mutant phenotype, physical interaction: PMID 16306231, PMID 16580747, PMID 18973944]
- ahr2 acts causally upstream of or within response to toxic substance (primary input tricyclic hydrocarbon) [genetic interaction, mutant phenotype: PMID 16330359]
- ahr2 acts causally upstream of or within ovarian follicle development [mutant phenotype: PMID 29494622]
- ahr2 has nuclear receptor activity [direct assay: PMID 16122694]
- ahr2 has sequence-specific DNA binding [physical interaction: PMID 16306231]
Other statements:
- ahr2 (contributes to DNA binding) [direct assay: PMID 18248194]
- ahr2 (located in cytoplasm) [direct assay: PMID 15013852]
- ahr2 (located in nucleus) [direct assay: PMID 15013852]